Organism: Homo sapiens
Source: CellChatDB v2

Ligand -> receptor pairs (+ joins subunits):
KISS1 -> KISS1R (secreted signaling; KEGG: hsa04080)

Ligand-side genes: KISS1 (Metastasis-suppressor KiSS-1)
Receptor genes: KISS1R (KiSS-1 receptor)

Signalling family: KISS1 signalling